(S)-lactaldehyde (Homo sapiens): relations recorded in Recon X
These relations were computed from reaction records, so a cited paper may support only one of the underlying steps.

(S)-lactaldehyde is produced from (S)-propane-1,2-diol [PMID 2296157, 15987839].
(S)-lactaldehyde is used to produce (S)-lactate [PMID 2296157, 6487654, 15987839]; methylglyoxal [PMID 2296157, 15987839].